KLHDC7A (Homo sapiens): relations recorded in Comparative Toxicogenomics Database
This database curates links between chemicals and genes. Its gene-to-gene pairs are inferred by rule, often only because both genes are linked to the same chemical, so the cited papers may not show a direct effect.

KLHDC7A has its expression controlled by NOG [PMID 27188386]; PPARA [PMID 19710929]; TGFB1 [PMID 30165855].
KLHDC7A is affected by 17beta-estradiol [PMID 30165855]; 4,4'-sulfonyldiphenol [PMID 31601247]; Aflatoxin B2 alpha [PMID 30157460]; BKM120 [PMID 36139627]; Resveratrol [PMID 23557933]; aflatoxin B1 [PMID 19770486, 27153756]; all-trans-retinoic acid [PMID 21934132]; aristolochic acid A [PMID 33212167]; benzo[a]pyrene [PMID 21632981, 27901495]; bisphenol A [PMID 29275510, 32156529]; cadmium dichloride [PMID 26472689]; cyclosporin A [PMID 20106945, 27989131]; dorsomorphin [PMID 27188386]; entinostat [PMID 26272509, 27188386]; fulvestrant [PMID 31601247]; leflunomide [PMID 28988120]; paracetamol [PMID 29067470]; phenylmercury acetate [PMID 26272509, 27188386]; pirinixic acid [PMID 19710929]; sodium arsenite [PMID 34032870]; sotorasib [PMID 36139627]; sunitinib [PMID 31533062]; trametinib [PMID 36139627]; urethane [PMID 28818685]; valproic acid [PMID 26272509, 27188386, 29154799, 29427782].